Curated chemical-gene interactions, Comparative Toxicogenomics Database
Organism: Homo sapiens

The compound results in increased activity of protein:
- CNR1, CNR2 (PMID 27421060)

Interactions in context:
- Pertussis Toxin inhibits the reaction [the compound results in increased activity of CNR1 protein] (PMID 27421060)
- Pertussis Toxin inhibits the reaction [the compound results in increased activity of CNR2 protein] (PMID 27421060)

Effects on cell and tissue processes:
- [the compound results in increased activity of CNR1 protein] which results in increased membrane hyperpolarization, in Neurons, Cell Line, Tumor (PMID 27421060)
- [the compound results in increased activity of CNR2 protein] which results in increased membrane hyperpolarization, in Neurons, Cell Line, Tumor (PMID 27421060)
- Pertussis Toxin inhibits the reaction [[the compound results in increased activity of CNR1 protein] which results in increased membrane hyperpolarization], in Neurons, Cell Line, Tumor (PMID 27421060)
- Pertussis Toxin inhibits the reaction [[the compound results in increased activity of CNR2 protein] which results in increased membrane hyperpolarization], in Neurons, Cell Line, Tumor (PMID 27421060)

Compound: 5F-MDMB-PICA (MeSH C000710668)
